Putative pathway of starch synthesis (a) and degradation (b) in Oryza sativa stems at early ripening stage
Turgor-responsive starch phosphorylation in Oryza sativa stems: A primary event of starch degradation associated with grain-filling ability. Hiroshi Wada, et al. PLoS One. 2017;12(7):e0181272. PMC5519062, F8

Putative pathway of starch synthesis (a) and degradation (b) in Oryza sativa stems at early ripening stage. Italicized indicate genes analyzed in this work (see ). For genes, BE1, GWD1, AMY2A, and BAM2 shown in red, there were significant varietal difference among two HYVs. Water entry into amyloplast (shown in blue) caused by an increase in turgor pressure may be required for the initiation of starch phosphorylation by the activation of GWD, but not for PWD, followed by the elevated amylase activity to degrade starch. In b, putative water-transporting proteins (AQP) localized on the amyloplasts envelope membrane is also indicated.

Possible Homo sapiens genes, matched automatically to the figure's text: ZBTB22, AMY2A, MAL, MFAP1
